Chlorobiocic acid (cpd09214) in ModelSEED biochemistry

formula C21H17ClNO6, charge -1, mass 414.0; SMILES CC(C)=CCc1cc(C(=O)Nc2c([O-])c3ccc(O)c(Cl)c3oc2=O)ccc1O; InChIKey GQENLIMEQYDTDJ-UHFFFAOYSA-M

Synonyms: clorobiocic acid

KEGG C12471; MetaCyc CPD-15512

Formed in:
- H+ + 3-Dimethylallyl-4-hydroxybenzoate + 3-Amino-4,7-dihydroxy-8-chlorocoumarin <=> H2O + Chlorobiocic acid (rxn04591)
- O2 + H+ + Cl- + FADH2 + 8-Demethylnovobiocic acid => 2 H2O + FAD + Chlorobiocic acid (rxn47405)
Consumed in:
- Chlorobiocic acid + dTDP-5-dimethyl-L-lyxose => H+ + dTDP + Novclobiocin 105 (rxn04589)
- Chlorobiocic acid => 3-Dimethylallyl-4-hydroxybenzoate + 3-Amino-4,7-dihydroxy-8-chlorocoumarin (rxn39769)